5 reactions in ModelSEED biochemistry, ordered through shared intermediates.

1. rxn00337 | ATP:L-aspartate 4-phosphotransferase | ATP + L-Aspartate <=> ADP + 4-Phospho-L-aspartate | EC 2.7.2.4; dG'0 4.6 +/- 0.0 kcal/mol (openTECR)
2. rxn01643 | L-Aspartate-4-semialdehyde:NADP+ oxidoreductase (phosphorylating) | NADP + Phosphate + L-Aspartate4-semialdehyde <=> NADPH + H+ + 4-Phospho-L-aspartate | EC 1.2.1.11; dG'0 -2.1 +/- 1.0 kcal/mol (openTECR)
3. rxn01301 | L-Homoserine:NAD+ oxidoreductase | NAD + L-Homoserine <=> NADH + H+ + L-Aspartate4-semialdehyde | EC 1.1.1.3; dG'0 2.8 +/- 0.0 kcal/mol (openTECR)
4. rxn01302 | L-homoserine:NADP+ oxidoreductase | NADP + L-Homoserine <=> NADPH + H+ + L-Aspartate4-semialdehyde | EC 1.1.1.3; dG'0 3.6 +/- 1.1 kcal/mol (openTECR)
5. rxn19904 | homoserine dehydrogenase | L-Homoserine + NAD-P-OR-NOP <=> H+ + L-Aspartate4-semialdehyde + NADH-P-OR-NOP | EC 1.1.1.3

The MetaCyc pathway above is L-homoserine biosynthesis.
Classes: L-threonine Biosynthesis; L-methionine De Novo Biosynthesis; L-isoleucine Biosynthesis; L-methionine Biosynthesis; Other Amino Acid Biosynthesis; Proteinogenic Amino Acid Biosynthesis; Amino Acid Biosynthesis
Contained in: superpathway of L-threonine biosynthesis; superpathway of L-homoserine and L-methionine biosynthesis; superpathway of S-adenosyl-L-methionine biosynthesis; superpathway of L-methionine biosynthesis (transsulfuration); superpathway of L-isoleucine biosynthesis I; superpathway of L-methionine biosynthesis (by sulfhydrylation); superpathway of L-lysine, L-threonine and L-methionine biosynthesis II; superpathway of L-lysine, L-threonine and L-methionine biosynthesis I; aspartate superpathway